Organism: Escherichia coli O6:K15:H31 (strain 536 / UPEC)

Sub-pathway: alpha-ribazole from 5,6-dimethylbenzimidazole
Step 1 of 2: Nicotinate-nucleotide--dimethylbenzimidazole phosphoribosyltransferase, gene cobT (ECP_1989), UniProt Q0TGE1, EC 2.4.2.21
  5,6-dimethylbenzimidazole + nicotinate beta-D-ribonucleotide = alpha-ribazole 5'-phosphate + nicotinate + H(+) [RHEA:11196]
  Evidence for the pathway: by sequence model

Pathway: alpha-ribazole biosynthesis (nucleoside biosynthesis) in Escherichia coli O6:K15:H31 (strain 536 / UPEC).
